FLAVANONE-7-O-GLUCOSIDES (cpd27032) in ModelSEED biochemistry

formula C21H22O8, charge 0; SMILES O=C1CC(c2ccccc2)Oc2cc(O[C@@H]3O[C@H](CO)[C@@H](O)[C@H](O)[C@H]3O)ccc21; InChIKey HPMCYOSTTZQBAP-UZQFATADSA-N

Synonyms: a flavanone-7-O-beta-D-glucoside

MetaCyc FLAVANONE-7-O-GLUCOSIDES

Formed in:
- FLAVANONES + UDP-GLUCOSE <=> UDP + FLAVANONE-7-O-GLUCOSIDES (rxn17547, EC 2.4.1.185)
- UDP-glucose + FLAVANONES <=> UDP + FLAVANONE-7-O-GLUCOSIDES (rxn41850, EC 2.4.1.185)
Consumed in:
- UDP-L-rhamnose + FLAVANONE-7-O-GLUCOSIDES <=> UDP + H+ + Flavonone-rhamnosyl-glucosides (rxn24030, EC 2.4.1.236)